glutamate transport system permease protein
KEGG ortholog K10006
Symbol: gluC

Pathways
  ABC transporters (map02010)

Functional classification
  KEGG Orthology (KO) > Brite Hierarchies > Protein families: signaling and cellular processes > Transporters
  Transporters > ABC transporters, prokaryotic type > Phosphate and amino acid transporters > Glutamate transporter

Cross-references
  COG: COG0765
  TC: 3.A.1.3.9

References
  Walshaw DL et al. Distribution of a sub-class of bacterial ABC polar amino acid transporter and identification of an N-terminal region involved in solute specificity. FEBS Lett 414:397-401 (1997) PMID:9315727
  Kronemeyer W et al. Structure of the gluABCD cluster encoding the glutamate uptake system of Corynebacterium glutamicum. J Bacteriol 177:1152-8 (1995) PMID:7868586
